CHRNA3-CHRNB2 complex
Homo sapiens, CORUM

alpha3beta2 (CHRNA3-CHRNB2) complex can be a molecular target to modulate dopamine release from nigrostriatal, mesocortical and mesolimbic terminals in the mammalian brain.

Functions: dopamine secretion
Drugs: The mecamylamine inhibits activity of alpha3beta2 (CHRNA3-CHRNB2) complex (PMID: 12551757). The pentolinium, hexamethonium, trimetaphan inhibit activity of CHRNA3-CHRNB2 and CHRNA3-CHRNB4 complexes in rats (PMID: 7761270). The nicotine stimulates activity of alpha3beta3 (CHRNA3-CHRNB2) complex (PMID: 24825168). Varenicline also seems to be a weak partial agonist at alpha3beta2 (CHRNA3-CHRNB2) complex in rats (PMID: 16766716).
Cell line: HEK293 cells
Purification: coimmunoprecipitation
Reference: PMID 26801076

Subunits (2):
- CHRNA3 (cholinergic receptor nicotinic alpha 3 subunit): Neuronal acetylcholine receptor subunit alpha-3
- CHRNB2 (cholinergic receptor nicotinic beta 2 subunit): Neuronal acetylcholine receptor subunit beta-2
